WT161
Homo sapiens, Comparative Toxicogenomics Database, MeSH C000626829

WT161 results in decreased expression of protein:
- HDAC6 (PMID 36861143)

WT161 results in increased expression of mRNA:
- HTRA1 (PMID 36861143)

WT161 results in increased expression of protein:
- HTRA1 (PMID 36861143)

Interactions in context:
- [Arsenic co-treated with WT161] results in decreased expression of HDAC6 protein (PMID 36861143)
- [Arsenic co-treated with WT161] results in increased expression of HTRA1 mRNA (PMID 36861143)
- [Arsenic co-treated with WT161] results in increased expression of HTRA1 protein (PMID 36861143)

Effects on cell and tissue processes:
- Arsenic inhibits the reaction [Fluorouracil inhibits the reaction [WT161 results in increased apoptotic process]], in Caco-2 Cells (PMID 36861143)
- Arsenic promotes the reaction [[Fluorouracil co-treated with WT161] results in increased apoptotic process], in Caco-2 Cells (PMID 36861143)
- Arsenic promotes the reaction [WT161 results in increased apoptotic process], in Caco-2 Cells (PMID 36861143)
- [Fluorouracil co-treated with WT161] results in increased apoptotic process, in Caco-2 Cells (PMID 36861143)
- Fluorouracil inhibits the reaction [WT161 results in increased apoptotic process], in Caco-2 Cells (PMID 36861143)
- WT161 results in increased apoptotic process, in Caco-2 Cells (PMID 36861143)
- Arsenic promotes the reaction [WT161 results in decreased cellular metabolic process], in Caco-2 Cells (PMID 36861143)
- WT161 results in decreased cellular metabolic process, in Caco-2 Cells (PMID 36861143)
